Five domains of T-cell dysfunction
Immune suppression in gliomas. Matthew M. Grabowski, et al. J Neurooncol. 2021;151(1):3-12. PMC7843555, F1

Five domains of T-cell dysfunction. Clockwise from top left—Senescence: a Repetitive T-cell proliferation/activation and DNA damage events cause telomere shortening, decreasing the proliferative capacity of effector T-cells. b Thymic involution develops prematurely in patients with GBM, reducing T-cell output from the thymus. Tolerance: Gliomas induce T-cell apotosis via the FasL-Fas pathway, as well as generate proliferation of Tregs, which have suppressive effects on effector T-cells. Exhaustion: After repeated exposure under suboptimal conditions, T-cells end up expressing inhibitory immune checkpoints, with the major ones shown here. The degree of exhaustion is correlated with expression of specific checkpoints. Anergy: T-cell anergy can be caused by two broad mechanisms: insufficient co-stimulation leading to clonal anergy and impairment of T-cell activation, and continuous low level antigen exposure, leading to adaptive tolerance and reduced T-cell proliferation. Ignorance: T-cell ignorance is the result of fully functional T-cells that are prevented from antigen exposure by anatomical barriers or insufficient antigen expression levels, such as is the case with the blood brain barrier and T-cell sequestration. T Eff effector T-cell, ROS reactive oxygen species, RTE recent thymic emigrants TRECs T-cell receptor excision circles, T reg regulatory T-cell, MHC major histocompatibility complex, TCR T-cell receptor. Created with BioRender.com

Text mining of the figure suggests these Homo sapiens genes: YY1, FAS, BTLA, LAG3, TIGIT, CTLA4, CD4, SLAMF6, CD80, CD28
Text mining of the figure suggests these Mus musculus genes: Fas, Fasl, Btla, Lag3, Tigit, Ctla4, Cd4, Slamf6, Cd80, Cd28
